# Ov-serpin
Organism: Homo sapiens
Source: UniProt family, subfamily

Members (13):
SERPINB1, SERPINB10, SERPINB11, SERPINB12, SERPINB13, SERPINB2, SERPINB3, SERPINB4, SERPINB5, SERPINB6, SERPINB7, SERPINB8, SERPINB9